glycidol
Rattus norvegicus, Comparative Toxicogenomics Database, MeSH C004312

Glycidol results in decreased expression of mRNA:
- Adam7, Adamts1, Adamts9, Adcy8, Adcyap1r1, Adra2a, Aldh3a1, Alpk3, Alx3, Ano1, Apoa1, Apoa5, Apold1, Arc, Arrdc3, Art5, Ascc2, Astl, Atf3, Atp12a, Atp4a, Bcl2, Bcl6b, Bdnf, Bhlhe22, Bmal2, Bmp4, Bpifa5, Btf3-ps8, Btg2, Camk2n1, Camk4, Capn6, Ca4, Ca6, Cartpt, Cbln4, Ccdc68, Ccn1, Ccnb1, Ccrl2, Cd38, Cd44, Cd8a, Ceacam4, Ceacam19, Cep83, Cfap141, Cftr, Ch25h, Chmp4c, Chrm3, Cidea, Cish, Cited4, Clint1, Clxn, Cntd1, Cntf, Cort, Crh, Ackr3, Cyp51, Dact2, Dclk3, Ddit4, Dmrtc1b, Dpyd, Drc1, Dsg2, Dusp1, Dusp16, Dusp8, Edn1, Egr4, Emcn, Emid1, Erc1, Eya2, Fat4, Fmo1, Fmod, Fos, Fosl2, Gadd45g, Gcnt2, Gfap, Gfm2, Gipc2, Gpam, Gpc2, Gpd1, Gpm6b, Gpr171, Gpr6, Grm4, Gsdmdl1, Hdac9, Herc3, Hist1h2bq, Hlcs, Hmgcs1, Hnrnpa1, Hpd, Hypk, Id3, Ier2, Igfbp3, Igsf1, Igsf21, Ihh, Il1rn, Iqsec2, Jpt2, Jun, Junb, Kcne5, Kcnj3, Kcnq4, Kdr, Kif13b, Klf2, Klf4, Krt27, Krt42, Lcn5, Lepr, Lipe, Lrrc17, Lvrn, Ly6g6d, Lyrm1, Mapk8ip3, Mast2, Mei1, Meox2, Mettl24, Mfsd2a, Mical3, Mobp, Mrgprb2, Mtcp1, Mtus1, Myorg, Nags, Nat8f3, Ndufc2, Nedd9, Nfkbia, Nfkbiz (PMID 24915197)
- Ngf, Notch3, Npy, Npy5r, Nr4a1, Nr4a2, Nr4a3, Nrep, Ntf3, Ogn, Olr59, Or10g9b, Or2y11, Or2y1i, Or51a25, Or51b6, Or5b123, Or8h7, Otos, P2ry1, P2ry2, Pah, Palmd, Pcdh20, Pcdhb10, Pcdhgb7, Pcf11, Pde1c, Piwil2, Plek2, Plppr3, Plxnd1, Pou2af2, Ppic, Ppp1r15a, Prelid2, Proca1, Prom1, Proser2, Prpf38b, Prr16, Ptgds, Ptgs2, Rad51b, Ralgps2, Rasgrf1, Rasl11a, Rbm24, Ren, Rims3, Rnase12, Rnd3, Rnf11, Ros1, Rsad2, Rsrp1, Rxfp3, S100a13, S100a3, S100a4, Sall3, Scara3, Scd, Scin, Selenov, Sema4b, Sfrp5, Sh2d3c, Slc12a8, Slc13a5, Slc17a6, Slc22a6, Slc23a4, Slc24a4, Slc38a4, Slc39a3, Slc40a1, Slc8a1, Slc9b2, Slitrk2, Smcp, Smim5, Smoc2, Sox9, Spag6, Spc25, Spry4, Sspo, Stc1, Stfa2l1, Synpr, Sypl2, Tbx4, Tceal7, Tex15, Tg, Tgfbi, Thrsp, Tiam1, Timm8a2, Tmed7, Tmem130, Tmem252, Tmem44, Tnc, Tnfrsf11b, Tnfrsf9, Tnfsf13, Tnfsf8, Tnnc2, Traf3ip3, Trdn, Trhde, Trib1, Tsc22d2, Tuba3a, Ugt1a9, Vegfc, Vom1r78, Vom2r15, Vwa7, Wsb1, Xpnpep3, Yif1a, Zbtb8a, Zup1 (PMID 24915197)
- Aard, Abcg3l4, Adra1b, Agtr2, Angpt4, Ankrd66, Ano7, Apol9a, Arhgap28, Atp7b, Aurkb, B3gnt4, Bcas1, Bub1b, C4a, Calb1, Calca, Casq1, Catip, Cblc, Drc12, Ccdc40, Ccdc78, Ccl2, Cct8l2, Cd74, Cdca2, Cdca3, Cdh19, Cdhr4, Cdk1, Cdkn1c, Cenpf, Cenpw, Cep72, Cfap206, Cfap210, Cfap43, Cilp, Ckap2, Cldn19, Cnmd, Cntnap5b, Ctnna3, Ctxn3, Dcst1, Ddx43, Defa24, Dhrs7c, Dhx9, Dll3, Dnai2, Dnm1l, Dynlrb2, Ect2, Elmo1, Erbb3, Ermn, Etfbkmt, Sack1d, Fer, Fibin, Fstl1, Galnt6, Gask1b, Ginm1, Glipr1, Gng8, Guca1b, H1f5, H2bc8, Has2, Hmgb2, Hoxd3, Ifi27, Kcnk10, Kcnk5, Kif11, Kif18b, Kif2c, Kif6, Klk6, Knstrn, Ktn1, Lcorl, Lcp2, Lgals3bp, Lim2, Lima1, Lsp1, Lum, Mag, Mal, Mamdc2, Mcam, Mcm10, Melk, Mpz, Mrap, Msc, Mybl2, Myh1, Myh8, Myo1d, Myo1e, Myrf, Ncam2, Ndc80, Nfasc, Npas4, Npr1, Olr1523, Opalin, Or10am5, Or13c7d, Or2v1, Or51i2, Or5a3, Or8b8, Oxnad1, Padi2, Parp14, Pbk, Pclaf, Phf11b, Pimreg, Pla2g3, Plppr5, Pramef12, Prc1, Psmb9, Pvr, Rasgrp4, RGD1309362, Rgr, Rhod, Rrm2, RT1-Cl, Rt1-ec2, S1pr5, Septin10, Sgcg, Sgms2, Ska1, Smok2a, Sned1, Sp110, Spaca9, Srpx2, Syne2 (PMID 24395379)
- Syne3, Syt17, Tbxt, T2, Tap1, Tekt1, Tekt2, Tekt3, Thbs2, Tmem123, Tmem200c, Tmem212, Tmem215, Tmem278, Tnfaip6, Tnfsf15, Top2a, Tox, Trim31, Tshr, Tspan15, Tspan2, Ttll2, Tyr, Ube2t, Ugt8 (PMID 24395379)
- Acsl4, Afdn, Amigo1, Amigo2, Apoe, Arx, Atp2b2, Baiap2, Bcan, Bmi1, Bmp15, Cebpb, Creb1, Cx3cr1, Cxcr4, Dao, Dapk3, Dbn1, Dclk1, Dgkg, Dll1, Dlx2, Dpysl4, Egf, Epha5, Fgf13, Fgf2, Gabrb1, Grin2b, Gsk3b, Hes5, Igf1, Kalrn, Kdm2b, Kdm6b, Lhx5, Mas1, Neurod2, Psen1, Ptpru, Pvalb, Rxra, Sema3b, Sema3c, Six4, Snw1, Sorl1, Stx3, Tcf4, Tead3, Th, Tlr2, Vegfa, Vsx1, Wnt7b, Wnt9a (PMID 33150645)
- Agtpbp1, Dnm1, Nrgn, Syn2 (PMID 37926403)
- Akt1 (PMID 34461274)

Glycidol results in increased expression of mRNA:
- Acads, Acsm5, Afdn, Alb, Amigo2, Aox1, Arfgef2, Arg1, Arg2, Arhgap31, Arhgap4, B3galnt2, B3gnt7, Baat, Basp1, Bcl11b, Blnk, C1qtnf12, C3, Prmt2ip, Capg, Ccdc85a, Ccdc88b, Cct8l2, Cd37, Cdc42bpg, Cdkn1a, Cdkn2a, Cdkn3, Cdt1, Ceacam16, Cebpb, Celf3, Cfap95, Clcf1, Comt, Coro7, Csad, Cthrc1, Cxcl12, Dct, Ddit4l, Ddx20, Dkkl1, Dlc1, Dlk1, Dnah1, Dok3, Eda2r, Edem3, Efhc2, Eid3, Ercc6, Exoc3l1, Fam193a, Fam24b, Faslg, Fkbp5, Fut4, G2e3, Gal, Gimap7, Gipr, Gpatch4, Gpr160, Gpr161, Gpr18, Gprc5a, Grb10, Grik3, Gys2, H6pd, Hes5, Hmox2-ps1, Homer1, Hoxd4, Hs3st3a1, Hs6st2, Hsf4, Hspa12b, Igsf9b, Il10ra, Il6r, Itga10, Kbtbd4, Kcnj16, Kif20b, Lars2, Lim2, Lipogenin, Lsp1, Ltbp2, Mall, Mcm5, Mgmt, Mill2, Mkrn3, Mon1b, Ms4a6a, Mybl2, Mybpc3, N4bp3, Nkg7, Nkx2-6, Nphp4, Olfml3, Or1j15, Or4c15, Or5aq1d, Otog, Parvg, Pbld1, Pcdhga10, Pcdhga11, Pcdhga5, Pcdhga7, Pcdhga9, Pcdhgb7, Phf11, Phf11b, Pim1, Pkmyt1, Pkp2, Pla1a, Pla2g2d, Pnma8b, Prag1, Prb1, Prr15, Prss39, Pter, Ptpn1, Ptprc, Ptprj, Rassf4, Rbm38, Recql4, Rfx5, Rph3al, RT1-Bb, RT1-CE4, Runx2, Runx3, S100a6, Sema5a, Shc1, Sla, Slc11a1, Slc13a1, Slc16a3 (PMID 24915197)
- Slc27a5, Slc39a11, Slc7a11, Slc7a3, Smtn, Sned1, Sntb2, Sntg2, Sox18, Spag4, Spata31d1b, Spef2, Sptbn5, Sstr2, Stat6, Svep1, Taf2, Taok3, Tbc1d10c, Tbc1d2b, Tbxas1, Tcf19, Tfr2, Tgfb3, Thpol1, Tigd3, Tmem82, Tmie, Tnf, Tnfrsf11a, Trib3, Trim14, Trim47, Tspan18, Ttc36, Uba5, Ubd, Uncx, Upb1, Vav3, Vipr1, Vwa5al1, Wdr19, Wdr25, Xkr6, Zbtb16, Zfp563, Zfp609, Zfpm1 (PMID 24915197)
- Ace, Acvr1c, Adad2, Ak8, Apobec1, Aqp1, Arl4d, Atoh7, Bicral, Birc7, Calml4, Cav3, Ccl6, Cd44, Cd5l, Cdh3, Cfap161, Cfap300, Cldn2, Cldn3, Clec2d2, Clic6, Cltrn, Clxn, Cntn3, Col8a1, Col8a2, Copz2, Cox8b, Crb3, Crem, Dmbx1, Dnah12, Dusp19, Eaf1, Efhc1, Efnb3, Eno4, Epcam, Epn3, Eps8l2, Erich2, F5, Fam161a, Fam169b, Fam227a, Fam43a, Fbxo4, Fermt1, Fmod, Folr1, Frzb, Fscn2, Fsip1, Fstl4, Fxyd6, Fzd6, Galnt10, Gfap, Ghrh, Glb1l, Gpc3, Gprc5c, H1f8, Hrk, Hs3st3b1, Htr7, Id3, Igf2, Igfbp2, Igsf1, Il25, Irx6, Itgb4, Itih2, Kcne2, Kcnj13, Kcnq1, Kdf1, Kl, Krt18, Krt24, Krtdap, Lacc1, Lbr, Lhb, Lmx1a, Lox, Lrrc46, Lrrc8e, Mab21l4, Mapk15, Mdfic, Mdk, Mfrp, Mmp2, Ms4a8, Msx1, Mt1a, Nr4a2, Nrn1l, Ntsr1, Or1d2, Or1j16, Or4c122, Or52z1, Otx2, Parg, Pcsk1, Pdgfd, Pdlim2, Perm1, Phactr2, Pla2g4c, Pla2g5, Pnpla1, Pou3f4, Ppp1r1b, Prlr, Pwwp3b, Rab38, Rfx2, Ripor3, Rnasek, Rpl39l1, Rsph10b, RT1-T18, Scara3, Scara5, Serpina11, Serpina3n, Slc16a8, Slc1a6, Slc39a5, Slc4a5, Slco1a5, Smim22, Sostdc1, Spag1, Spag8, Spint2, Spta1, Steap1, Tgfbi, Tgm1, Tmem144, Tnc, Trpv4, Ttr, Vipr2 (PMID 24395379)
- Wdr95, Xcl1, Zdbf2, Zmynd10, Zmynd12 (PMID 24395379)

Glycidol results in increased methylation of promoter:
- Acsl4, Afdn, Amigo1, Amigo2, Apoe, Arc, Arx, Atp2b2, Baiap2, Bcan, Bmi1, Bmp15, Cebpb, Creb1, Cx3cr1, Cxcr4, Dao, Dapk3, Dbn1, Dclk1, Dgkg, Dll1, Dlx2, Dpysl4, Egf, Epha5, Fgf13, Fgf2, Gabrb1, Grin2b, Gsk3b, Hes5, Igf1, Kalrn, Kdm2b, Kdm6b, Lhx5, Mas1, Neurod2, Psen1, Ptpru, Pvalb, Rxra, Sema3b, Sema3c, Six4, Snw1, Sorl1, Sox9, Stx3, Tcf4, Tead3, Th, Thrsp, Tlr2, Vegfa, Vsx1, Wnt7b, Wnt9a (PMID 33150595)

Glycidol affects the expression of mRNA:
- Col11a1, Ece1, Mrgprd, Nfic, Pla2g3 (PMID 24915197)
- Cldn1, Colq, Plk4, Prr32 (PMID 24395379)
- Myc, Rassf1 (PMID 27884059)
- Mir21 (PMID 34461274)

Glycidol results in increased expression of protein:
- Il1b, Nlrp3, Sqstm1 (PMID 33187795)
- Aifm1, Casp3 (PMID 34461274)

Glycidol affects the methylation of promoter:
- Cdh1, Myc, Rassf1, Vhl (PMID 27884059)

Glycidol results in increased cleavage of protein:
- Casp1, Gsdmd (PMID 33187795)

Glycidol results in increased phosphorylation of protein:
- Mlkl, Ripk3 (PMID 33187795)

Glycidol results in increased methylation of gene:
- Nrgn (PMID 37926403)

Interactions in context:
- [glycidol co-treated with alpha-Chlorohydrin] results in increased expression of IL1B protein (PMID 33187795)
- [glycidol co-treated with alpha-Chlorohydrin] results in increased phosphorylation of MLKL protein (PMID 33187795)
- alpha-Chlorohydrin promotes the reaction [glycidol results in increased expression of NLRP3 protein] (PMID 33187795)
- glycidol promotes the reaction [alpha-Chlorohydrin results in increased expression of NLRP3 protein] (PMID 33187795)
- [glycidol co-treated with alpha-Chlorohydrin] results in increased phosphorylation of RIPK3 protein (PMID 33187795)
- alpha-Chlorohydrin promotes the reaction [glycidol results in increased expression of SQSTM1 protein] (PMID 33187795)
- glycidol promotes the reaction [alpha-Chlorohydrin results in increased expression of SQSTM1 protein] (PMID 33187795)

Effects on cell and tissue processes:
- alpha-Chlorohydrin promotes the reaction [glycidol results in increased autophagy], in Kidney, Cell Line (PMID 33187795)
- glycidol promotes the reaction [alpha-Chlorohydrin results in increased autophagy], in Kidney, Cell Line (PMID 33187795)
- glycidol results in increased autophagy, in Kidney, Cell Line (PMID 33187795)
- glycidol results in decreased C-5 methylation of cytosine, in Kidney, Epithelial Cells, Cell Line (PMID 27884059)
- glycidol promotes the reaction [alpha-Chlorohydrin results in increased cell death], in Kidney, Cell Line (PMID 33187795)
- alpha-Chlorohydrin promotes the reaction [glycidol results in decreased cellular metabolic process], in Kidney, Cell Line (PMID 33187795)
- ATG5 protein affects the reaction [alpha-Chlorohydrin promotes the reaction [glycidol results in decreased cellular metabolic process]], in Kidney, Cell Line (PMID 33187795)
- ATG5 protein affects the reaction [glycidol promotes the reaction [alpha-Chlorohydrin results in decreased cellular metabolic process]], in Kidney, Cell Line (PMID 33187795)
- Chloroquine inhibits the reaction [alpha-Chlorohydrin promotes the reaction [glycidol results in decreased cellular metabolic process]], in Kidney, Cell Line (PMID 33187795)
- Chloroquine inhibits the reaction [glycidol promotes the reaction [alpha-Chlorohydrin results in decreased cellular metabolic process]], in Kidney, Cell Line (PMID 33187795)
- glycidol promotes the reaction [alpha-Chlorohydrin results in decreased cellular metabolic process], in Kidney, Cell Line (PMID 33187795)
- glycidol results in decreased cellular metabolic process, in Kidney, Cell Line (PMID 33187795)
- necrostatin-1 affects the reaction [ATG5 protein affects the reaction [alpha-Chlorohydrin promotes the reaction [glycidol results in decreased cellular metabolic process]]], in Kidney, Cell Line (PMID 33187795)
- necrostatin-1 affects the reaction [ATG5 protein affects the reaction [glycidol promotes the reaction [alpha-Chlorohydrin results in decreased cellular metabolic process]]], in Kidney, Cell Line (PMID 33187795)
- necrostatin-1 inhibits the reaction [alpha-Chlorohydrin promotes the reaction [glycidol results in decreased cellular metabolic process]], in Kidney, Cell Line (PMID 33187795)
- necrostatin-1 inhibits the reaction [glycidol promotes the reaction [alpha-Chlorohydrin results in decreased cellular metabolic process]], in Kidney, Cell Line (PMID 33187795)
- necrostatin-1 inhibits the reaction [glycidol results in decreased cellular metabolic process], in Kidney, Cell Line (PMID 33187795)
- glycidol affects dentate gyrus development, in Hippocampus (PMID 33150595)
- glycidol results in increased negative regulation of cell population proliferation, in Kidney, Epithelial Cells, Cell Line (PMID 27884059)
- glycidol affects neurogenesis, in Hippocampus, Dentate Gyrus (PMID 24915197)
- glycidol affects neuron projection extension (PMID 24395379)
- glycidol promotes the reaction [alpha-Chlorohydrin affects regulation of mitochondrial membrane potential], in Kidney, Cell Line, Mitochondria (PMID 33187795)
